lipf (ZFIN:ZDB-GENE-040426-2737)
GO-CAM causal activity model. Organism: Danio rerio.

Annotated activities:
- lipf acts causally upstream of or within response to hypoxia [direct assay: PMID 15994372]